Organism: Mus musculus

Receptors in cell-cell communication lists:
1. Cd9 (CD9 antigen): listed by Baccin 2020, Cain 2020, CellTalkDB, ConnectomeDB2025, LIANA mouse consensus, OmniPath ligrecextra, Skelly 2018; membrane ligand; curators' verdict: not expressed; PMID 10518536, 16189514
2. Itga6 (Integrin alpha-6): listed by Cain 2020, CellTalkDB, ConnectomeDB2025, LIANA mouse consensus, NicheNet v1, OmniPath ligrecextra, Skelly 2018; stimulation; PMID 9971748, 10518536, 9889149
3. Itgb1 (Integrin beta-1): listed by Cain 2020, CellTalkDB, ConnectomeDB2025, LIANA mouse consensus, NicheNet v1, OmniPath ligrecextra, Skelly 2018; stimulation; PMID 9971748, 10518536, 9889149
4. Itga9 (Integrin alpha-9): listed by Cain 2020, CellTalkDB, ConnectomeDB2025, LIANA mouse consensus, OmniPath ligrecextra, Skelly 2018; inferred from the human pair; PMID 21060781
5. Itgb7 (Integrin beta-7): listed by Cain 2020, CellTalkDB, ConnectomeDB2025, LIANA mouse consensus, OmniPath ligrecextra, Skelly 2018; inferred from the human pair; PMID 21060781
6. Itga4 (Integrin alpha-4): listed by ConnectomeDB2025; inferred from the human pair; PMID 21060781

Ligand: Adam2
Protein name: Disintegrin and metalloproteinase domain-containing protein 2